MNXR121667: Oplophorus-luciferin 2-monooxygenase

Reaction: CO2 (MNXM13) + coelenteramide (MNXM4072) + hnu (MNXM517) = coelenterazine (MNXM4070) + O2 (MNXM735438)
Not balanced or not checked.
Compounds:
- CO2 (MNXM13; chebi:16526), CO2, charge 0, SMILES O=C=O
- coelenteramide (MNXM4072; chebi:41487), C25H21N3O3, charge 0, SMILES O=C(CC1=CC=C(O)C=C1)NC1=NC=C(C2=CC=C(O)C=C2)N=C1CC1=CC=CC=C1
- hnu (MNXM517; chebi:30212)
- coelenterazine (MNXM4070; chebi:2311), C26H21N3O3, charge 0, SMILES O=C1C(CC2=CC=C(O)C=C2)=NC2=C(CC3=CC=CC=C3)NC(C3=CC=C(O)C=C3)=CN12
- O2 (MNXM735438; chebi:15379), O2, charge 0, SMILES O=O
EC numbers: 1.13.12.13 (Oplophorus-luciferin 2-monooxygenase)

The same reaction in each source database:
- MetaCyc RXN-3361: coelenterazine + dioxygen => hν + coelenteramide + CO2
- Rhea 20417: coelenterazine + O2 = coelenteramide + hnu + CO2
